YPL257W-B (SGD:S000007358)
GO-CAM causal activity model. Organism: Saccharomyces cerevisiae S288C.

Annotated activities:
- YPL257W-B has DNA-directed DNA polymerase activity [PMID 9582191]
- YPL257W-B has RNA binding [PMID 9582191]
- YPL257W-B has RNA nuclease activity [PMID 9582191]
- YPL257W-B has RNA-directed DNA polymerase activity [PMID 9582191]
- YPL257W-B acts in retrotransposition [PMID 9582191]
- YPL257W-B has peptidase activity [PMID 9582191]
- YPL257W-B has zinc ion binding [PMID 30358795]
Other statements:
- YPL257W-B (located in nucleus) [PMID 9448009]
- YPL257W-B (located in retrotransposon nucleocapsid) [PMID 9582191]